Organism: Acidothermus cellulolyticus (strain ATCC 43068 / DSM 8971 / 11B)

Sub-pathway: L-leucine from 3-methyl-2-oxobutanoate
Step 2 of 4: 3-isopropylmalate dehydratase large subunit, gene leuC (Acel_1591), UniProt A0LVA3, EC 4.2.1.33
  (2R,3S)-3-isopropylmalate = (2S)-2-isopropylmalate [RHEA:32287]
  Cofactors: [4Fe-4S] cluster
  Function: Catalyzes the isomerization between 2-isopropylmalate and 3-isopropylmalate, via the formation of 2-isopropylmaleate.
  Evidence for the pathway: by sequence model
Step 2 of 4: 3-isopropylmalate dehydratase small subunit, gene leuD (Acel_1590), UniProt A0LVA2, EC 4.2.1.33
  (2R,3S)-3-isopropylmalate = (2S)-2-isopropylmalate [RHEA:32287]
  Function: Catalyzes the isomerization between 2-isopropylmalate and 3-isopropylmalate, via the formation of 2-isopropylmaleate.
  Evidence for the pathway: by sequence model

Pathway: L-leucine biosynthesis (amino-acid biosynthesis) in Acidothermus cellulolyticus (strain ATCC 43068 / DSM 8971 / 11B).
